integrator complex subunit 3 (SOSS complex subunit A)
KEGG ortholog K13140
Symbol: INTS3

## Functional classification
- KEGG Orthology (KO) > Brite Hierarchies > Protein families: genetic information processing > Spliceosome
- Spliceosome > Other splicing related proteins > Proteins involved in snRNP biogenesis > Integrator complex

## Genes in model organisms
- Homo sapiens (human): INTS3
- Mus musculus (house mouse): Ints3
- Drosophila melanogaster (fruit fly): IntS3
- Caenorhabditis elegans (nematode): ints-3
- Arabidopsis thaliana (thale cress): emb2739
- Rattus norvegicus (rat): Ints3
- Danio rerio (zebrafish): ints3
- Oryza sativa japonica (Japanese rice): 4349898

## References
- Li Y et al. HSSB1 and hSSB2 form similar multiprotein complexes that participate in DNA damage response. J Biol Chem 284:23525-31 (2009) doi:10.1074/jbc.C109.039586
- Huang J et al. SOSS complexes participate in the maintenance of genomic stability. Mol Cell 35:384-93 (2009) doi:10.1016/j.molcel.2009.06.011
